IPL1 and MPS1 are involved in the meiotic spindle checkpoint
Organism: Saccharomyces cerevisiae S288C
Type: Gene Ontology causal activity model

Activities:
1. activity of IPL1 [genetic interaction: PMID 37018287]
   is causally upstream of or within meiotic spindle checkpoint signaling [genetic interaction: PMID 37018287]
2. activity of MPS1 [genetic interaction: PMID 37018287]
   is causally upstream of or within meiotic spindle checkpoint signaling [genetic interaction: PMID 37018287]

Gene products: IPL1, MPS1